MNXR130131: streptopain

Reaction: AG-3-nitrotyrosine + 2-Aminobenzoyl-AIK = 2-Aminobenzoyl-AIKAG-3-nitrotyrosine + H2O
Not balanced or not checked.
Compounds:
- AG-3-nitrotyrosine (MNXM162303; sabiorkM:26027)
- 2-Aminobenzoyl-AIK (MNXM162797; sabiorkM:26026)
- 2-Aminobenzoyl-AIKAG-3-nitrotyrosine (MNXM165687; sabiorkM:26028)
- H2O (WATER; mnx:WATER), H2O, charge 0, SMILES [H]O[H]
EC numbers: 3.4.22.10 (streptopain)

The same reaction in each source database:
- SABIO-RK 10894: H2O + 2-Aminobenzoyl-AIKAG-3-nitrotyrosine = 2-Aminobenzoyl-AIK + AG-3-nitrotyrosine
